Organism: Homo sapiens

Receptors in cell-cell communication lists:
1. EPOR (Erythropoietin receptor): listed by Cellinker (via LIANA), LIANA consensus

Ligand: SOCS2
Protein name: Suppressor of cytokine signaling 2